# FGF7
Organism: Homo sapiens
Identifier: P21781
Protein name: Fibroblast growth factor 7

Regulation collected from pathway and interaction resources:
1. FGFR2 (Fibroblast growth factor receptor 2) acts on FGF7 [CellCall, CellPhoneDB, DIP, HINT, HPRD, Lit-BM-17, PhosphoPoint, Wang; PMID 10339576, 10950949, 11121055, 8663044, 11714710, 7499435, 9582367, 7687739, 1309608]
2. FGFR3 (Fibroblast growth factor receptor 3) acts on FGF7 [CellCall, DIP, HPRD, PhosphoPoint, Wang; PMID 9045692, 8663044]
3. FGFR1 (Fibroblast growth factor receptor 1) acts on FGF7 [CellCall, HPRD, PhosphoPoint, Wang; PMID 8663044]
4. FGFR4 (Fibroblast growth factor receptor 4) acts on FGF7 [CellCall, HPRD, PhosphoPoint, Wang; PMID 7680645]
5. Signalling regulators without a cited paper, each inhibits FGF7: CTTN, HGS, MAPK1, MAPK3, PAK4, SRC, SREBF1 [Wang]
6. Signalling regulators without a cited paper, each activates FGF7: IL1B [Wang]
7. AR (Androgen receptor) induces transcription of FGF7 [ExTRI, HTRIdb; PMID 7522959, 8580999, 20610535]
8. NFKB1 complex induces transcription of FGF7 [ExTRI, TRRUST; PMID 17200110, 9869450]
9. NFKB1+NFKB2 complex induces transcription of FGF7 [ExTRI, TRRUST; PMID 17200110, 9869450]
10. NFKB1+REL complex induces transcription of FGF7 [ExTRI, TRRUST; PMID 17200110, 9869450]
11. NFKB1+RELA complex induces transcription of FGF7 [ExTRI, TRRUST; PMID 17200110, 9869450]
12. NFKB1+RELB complex induces transcription of FGF7 [ExTRI, TRRUST; PMID 17200110, 9869450]
13. NFKB2 complex induces transcription of FGF7 [ExTRI, TRRUST; PMID 17200110, 9869450]
14. NFKB2+REL complex induces transcription of FGF7 [ExTRI, TRRUST; PMID 17200110, 9869450]
15. NFKB2+RELA complex induces transcription of FGF7 [ExTRI, TRRUST; PMID 17200110, 9869450]
16. NFKB2+RELB complex induces transcription of FGF7 [ExTRI, TRRUST; PMID 17200110, 9869450]
17. REL complex induces transcription of FGF7 [ExTRI, TRRUST; PMID 17200110, 9869450]
18. RELA complex induces transcription of FGF7 [ExTRI, TRRUST; PMID 17200110, 9869450]
19. RELA+RELB complex induces transcription of FGF7 [ExTRI, TRRUST; PMID 17200110, 9869450]
20. RELB complex induces transcription of FGF7 [ExTRI, TRRUST; PMID 17200110, 9869450]
21. REL+RELA complex induces transcription of FGF7 [ExTRI, TRRUST; PMID 17200110, 9869450]
22. REL+RELB complex induces transcription of FGF7 [ExTRI, TRRUST; PMID 17200110, 9869450]
23. IRX1 (Iroquois-class homeodomain protein IRX-1) represses transcription of FGF7 [GOA, SIGNOR; PMID 20440264]
24. JUN (Transcription factor Jun) induces transcription of FGF7 [GEREDB, TRRUST, DoRothEA confidence D; PMID 15840658]
25. NFKB1 (Nuclear factor NF-kappa-B p105 subunit) induces transcription of FGF7 [ARACNe-GTEx, TRRUST, DoRothEA confidence D; PMID 9869450]
26. RELA (Transcription factor p65) induces transcription of FGF7 [TRRUST, DoRothEA confidence D; PMID 9869450]
27. hsa-miR-155-5p targets the mRNA of FGF7 [miR2Disease, miRTarBase, miRecords; PMID 19177201, 19701459]
28. hsa-miR-15a-5p targets the mRNA of FGF7 [miRTarBase; PMID 21106054]
29. Binding partners, no direction known: COL1A1 [HPRD, SPIKE; PMID 11973338, 16189514]; COL2A1 [HPRD, SPIKE; PMID 11973338, 16189514]; COL3A1 [HPRD, SPIKE; PMID 11973338, 16189514]; DUSP3 [HPRD, SPIKE; PMID 1281549, 16189514]; HSPG2 [HPRD, Lit-BM-17, MPPI, SPIKE; PMID 10702276, 16713569]

Intercellular roles and location: ecm, extracellular, intracellular, ligand, secreted, transmembrane
SignaLink pathways: Receptor tyrosine kinase